# L-arginine:oxygen oxidoreductase (deaminating)
KEGG reaction R11604

Equation
L-Arginine + H2O + Oxygen <=> 5-Guanidino-2-oxopentanoate + Ammonia + Hydrogen peroxide

Compounds
- H2O (C00001, H2O)
- Oxygen (C00007, O2)
- Ammonia (C00014, NH3)
- Hydrogen peroxide (C00027, H2O2)
- L-Arginine (C00062, C6H14N4O2)
- 5-Guanidino-2-oxopentanoate (C03771, C6H11N3O3)

Substrate-product pairs
- L-Arginine / 5-Guanidino-2-oxopentanoate (RC00006)

Pathways
- Arginine and proline metabolism (map00330)
- Metabolic pathways (map01100)

Enzymes
- L-arginine oxidase (EC 1.4.3.25)

Orthologs
- L-arginine oxidase (K21639)

Cross-references
- RHEA: 51407
